LIP1, lipoic acid synthase 1 (Arabidopsis thaliana)
===================================================

Lipid-related gene in the LIPID MAPS Proteome Database (LMP010559). Gene ID 816619. UniProt Q9ZWT1.

Synonyms: F5H14.17; F5H14_17; LIP1; lipoic acid synthase 1
Alternate names: lipoic acid synthase 1
EC Number: 2.8.1.8
Summary: LIP1,Lipoic acid synthase
Catalytic Activity: Protein N(6)-(octanoyl)lysine + 2 sulfur- (sulfur carrier) + 2 S-adenosyl-L-methionine = protein N(6)- (lipoyl)lysine + 2 (sulfur carrier) + 2 L-methionine + 2 5'- deoxyadenosine. {ECO:0000255 HAMAP-Rule:MF_03128}.
Cofactor: Name=[4Fe-4S] cluster; Xref=ChEBI:CHEBI:49883; Evidence={ECO:0000255 HAMAP-Rule:MF_03128}; Note=Binds 2 [4Fe-4S] clusters per subunit. One cluster is coordinated with 3 cysteines and an exchangeable S-adenosyl-L- methionine. {ECO:0000255 HAMAP-Rule:MF_03128};
Function: Catalyzes the radical-mediated insertion of two sulfur atoms into the C-6 and C-8 positions of the octanoyl moiety bound to the lipoyl domains of lipoate-dependent enzymes, thereby converting the octanoylated domains into lipoylated derivatives. {ECO:0000255 HAMAP-Rule:MF_03128, ECO:0000269 PubMed:9808738}.
Pathway: Protein modification; protein lipoylation via endogenous pathway; protein N(6)-(lipoyl)lysine from octanoyl-[acyl-carrier- protein]: step 2/2. {ECO:0000255 HAMAP-Rule:MF_03128}.
Similarity: Belongs to the radical SAM superfamily. Lipoyl synthase family. {ECO:0000255 HAMAP-Rule:MF_03128}.
Subcellular Location: Mitochondrion {ECO:0000255 HAMAP- Rule:MF_03128, ECO:0000269 PubMed:9808738}.
Tissue Specificity: Expressed in leaves and flowers, but not in roots. {ECO:0000269 PubMed:9808738}.
KEGG pathways: Lipoic acid metabolism; Metabolic pathways
GO function: 4 iron, 4 sulfur cluster binding (IEA); lipoate synthase activity (IGI); metal ion binding (IEA)
GO process: glycine catabolic process (TAS); protein lipoylation (IEA)
GO component: mitochondrial matrix (IDA)
Domains: Aldolase-type TIM barrel; Elongator protein 3/MiaB/NifB; Lipoyl synthase; Lipoyl synthase, mitochondrial; Radical SAM